Poxviridae poly(A) polymerase catalytic subunit VP55
KEGG ortholog K26701

## Functional classification
  KEGG Orthology (KO) > Not Included in Pathway or Brite > Unclassified: genetic information processing > Viral proteins
